A KEGG module

Reaction steps
1) L-Arabinose => beta-L-Arabinose 1-phosphate. ATP + L-Arabinose <=> ADP + beta-L-Arabinose 1-phosphate (R01754, EC 2.7.1.46); catalysed by L-arabinokinase (K12446). Genes: Arabidopsis AT3G42850, ARA1.
2) beta-L-Arabinose 1-phosphate => UDP-L-arabinose. UTP + beta-L-Arabinose 1-phosphate <=> Diphosphate + UDP-L-arabinose (R03077, EC 2.7.7.64); catalysed by UDP-sugar pyrophosphorylase (USP, K12447). Genes: Arabidopsis USP.

Required orthologs, block by block
1) L-arabinokinase (K12446)
2) UDP-sugar pyrophosphorylase (USP, K12447)

Logical definition
K12446 K12447

Organisms with the complete set
  174 genomes: Plants 172, Other 2
  Including Arabidopsis thaliana (thale cress)

The module described above: UDP-L-Ara biosynthesis, L-Ala => UDP-L-Ala
KEGG module M00998
Class: Pathway modules > Glycan metabolism > Nucleotide sugar biosynthesis

Pathways
  Amino sugar and nucleotide sugar metabolism (map00520)
  Metabolic pathways (map01100)
  Biosynthesis of nucleotide sugars (map01250)

References
  Kotake T et al. Metabolism of L-arabinose in plants. J Plant Res 129:781-792 (2016) doi:10.1007/s10265-016-0834-z
